Organism: Escherichia coli K-12 MG1655
EC: 1.2.1.10

## Metabolites
Acetaldehyde; Acetyl-CoA; Coenzyme A; Hydrogen ion; NAD; NADH

Protein: aldehyde oxidoreductase, ethanolamine utilization protein (eutE, b2455, UniProt P77445)